microRNA: hsa-miR-29b-1-5p
Species: Homo sapiens
Database: miRTarBase
Content: experimentally tested microRNA to target interactions; genes are those of the organism named

Repressed targets with strong evidence (10):
- JAK3 (Janus kinase 3): Western blot; PMID 27063186
- COL5A1 (collagen type V alpha 1 chain): Luciferase reporter assay, qRT-PCR; PMID 25827718
- AKT3 (AKT serine/threonine kinase 3): Luciferase reporter assay, Western blot (site AUGGAGGAAUAAUAGAAAACCAGA, AUGGAGGAAUAAUAGAAUAGGACA); PMID 28365400
- TAM (Myeloproliferative syndrome, transient (transient abnormal): Luciferase reporter assay, qRT-PCR, Western blot; PMID 27986463
- TGFB1 (transforming growth factor beta 1): qRT-PCR, Western blot; PMID 27273381
- COL3A1 (collagen type III alpha 1 chain): Luciferase reporter assay, qRT-PCR; PMID 25827718
- COL1A1 (collagen type I alpha 1 chain): Luciferase reporter assay, qRT-PCR; PMID 25827718
- SMAD3 (SMAD family member 3): qRT-PCR, Western blot; PMID 27273381
- JUND (JunD proto-oncogene, AP-1 transcription factor subunit): qRT-PCR, Western blot, Cell proliferation assays; PMID 25788572
- STAT3 (signal transducer and activator of transcription 3): Immunofluorescence, Luciferase reporter assay, qRT-PCR, Western blot; PMID 28122338

Weak evidence from HITS-CLIP, PMID 19536157 (8):
AHCY, C3orf36, KCNK5, KCTD12, NEUROD1, PGM2L1, SPOUT1, STMN4

Weak evidence from HITS-CLIP, PMID 23313552 (4):
- KITLG (KIT ligand)
- RUFY2 (RUN and FYVE domain containing 2)
- CRTC3 (CREB regulated transcription coactivator 3)
- FOLR1 (folate receptor alpha)

Weak evidence from HITS-CLIP, PMID 23824327 (15):
- CENPM (centromere protein M)
- RDH11 (retinol dehydrogenase 11)
- NOTCH2 (notch receptor 2)
- XRCC5 (X-ray repair cross complementing 5)
- ZNF430 (zinc finger protein 430)
- KLHL42 (kelch like family member 42)
- EPB41L4B (erythrocyte membrane protein band 4.1 like 4B)
- GPR155 (G protein-coupled receptor 155)
- MMP16 (matrix metallopeptidase 16)
- SSBP3 (single stranded DNA binding protein 3)
- SYNRG (synergin gamma)
- GTF3C3 (general transcription factor IIIC subunit 3)
- BOD1 (biorientation of chromosomes in cell division 1)
- ZDHHC5 (zDHHC palmitoyltransferase 5)
- CORO2A (coronin 2A)

Weak evidence from HITS-CLIP, PMID 27418678 (2):
- PTCD3 (pentatricopeptide repeat domain 3)
- ACTC1 (actin alpha cardiac muscle 1)

Weak evidence from PAR-CLIP, PMID 20371350 (7):
C17orf58, CREBZF, GNA13, HSPB6, LZIC, PTMA, TOR3A

Weak evidence from PAR-CLIP, PMID 21572407 (7):
DNAJB9 GNL3 MAT2A PPIL1 ANKRD27 TNRC6B IER3IP1

Weak evidence from PAR-CLIP, PMID 22012620 (5):
- AKAP12 (A-kinase anchoring protein 12)
- CACUL1 (CDK2 associated cullin domain 1)
- PDF (peptide deformylase, mitochondrial)
- TPD52L3 (TPD52 like 3)
- TXNIP (thioredoxin interacting protein)

Weak evidence from PAR-CLIP, PMID 22100165 (1):
- PNKD (PNKD metallo-beta-lactamase domain containing)

Weak evidence from PAR-CLIP, PMID 22291592 (1):
SNAP25

Weak evidence from PAR-CLIP, PMID 23446348 (3):
- ODF2L (outer dense fiber of sperm tails 2 like)
- CDCA7 (cell division cycle associated 7)
- ARL5B (ARF like GTPase 5B)

Weak evidence from PAR-CLIP, PMID 23592263 (4):
RAB15, SOCS1, PPP1R15B, H2AC12

Weak evidence from PAR-CLIP, PMID 24398324 (1):
ACVR2B

Weak evidence from PAR-CLIP, PMID 26701625 (3):
ATP8A2, PLEKHM1, ZBTB46

Weak evidence from PAR-CLIP, PMID 27292025 (4):
SRRD, RPA1, SLC12A7, RTCB
